Phosphoribosylglycinamide formyltransferase (purN, b2500, UniProt P08179); also called 5'-phosphoribosylglycinamide transformylase, GAR transformylase, GART

Organism: Escherichia coli K-12 MG1655
EC: 2.1.2.2
General function: Involved in hydroxymethyl-, formyl- and related transferase activity
Specific function: 10-formyltetrahydrofolate + N(1)-(5-phospho-D- ribosyl)glycinamide = tetrahydrofolate + N(2)-formyl-N(1)-(5- phospho-D-ribosyl)glycinamide

Metabolites:
5'-Phospho-ribosylglycinamide; 5'-Phosphoribosyl-N-formylglycineamide; 5,10-Methenyltetrahydrofolate; Glycineamideribotide; Hydrogen ion; N1-(5-phospho-β-D-ribosyl)glycinamide; N10-Formyl-THF; Tetrahydrofolic acid; tetrahydropteroyl mono-L-glutamate; Water

Gene Ontology:
Function: catalytic activity; glycine hydroxymethyltransferase activity; hydroxymethyl-, formyl- and related transferase activity; methyltransferase activity; phosphoribosylglycinamide formyltransferase activity; transferase activity; transferase activity, transferring one-carbon groups
Process: 'de novo' IMP biosynthetic process; biosynthetic process; cellular nitrogen compound metabolic process; IMP biosynthetic process; metabolic process; nitrogen compound metabolic process; nucleobase, nucleoside and nucleotide metabolic process; nucleobase, nucleoside, nucleotide and nucleic acid metabolic process; nucleoside phosphate metabolic process; nucleotide metabolic process; purine nucleoside monophosphate biosynthetic process; purine nucleotide biosynthetic process; purine nucleotide metabolic process; purine ribonucleoside monophosphate biosynthetic process

References:
PMID 1631098, PMID 9278503, PMID 1522592, PMID 10606510, PMID 16738553, PMID 2204419, PMID 10954745, PMID 10433709, PMID 3301838, PMID 9698564, PMID 8688421, PMID 9205837